tris(2,3-dibromopropyl)phosphate
Rattus norvegicus, Comparative Toxicogenomics Database, MeSH C012085

Tris(2,3-dibromopropyl)phosphate results in increased expression of protein:
- Tp53 (PMID 9163691)
